Pathway figure: Targets and Effective Constituents of ZhiziBaipi Decoction for Treating Damp-Heat Jaundice Syndrome Based on Chinmedomics Coupled with UPLC-MS/MS
Paper: Targets and Effective Constituents of ZhiziBaipi Decoction for Treating Damp-Heat Jaundice Syndrome Based on Chinmedomics Coupled with UPLC-MS/MS. Wen-feng Wei, et al. Front Pharmacol. 2022;13:857361. PMC9016223, F4

Caption: Construction of the altered metabolic network-associated DHJS model based on the KEGG pathway database.
